# Keratoconus
KEGG disease H00789
Category: Nervous system disease

Keratoconus (KTCN) is a frequent corneal ectasia characterized by localized corneal thinning and protrusion. Its exact cause is still unknown and is probably multifactorial.

## Genes
  (KTCN1) VSX1 (visual system homeobox 1)
  (KTCN9) TUBA3D (tubulin alpha 3d)

## Networks
  Regulation of kinetochore-microtubule interactions (nt06515)
  Cytoskeleton in neurons (nt06541)

## Drugs
  Riboflavin 5'-phosphate sodium

## Classification
  Human diseases in ICD-11 classification > 09 Diseases of the visual system > Disorders of the eyeball anterior segment > Disorders of the cornea > 9A78  Certain specified disorders of cornea
  Pathway-based classification of diseases > Cellular process > nt06515  Regulation of kinetochore-microtubule interactions
  Pathway-based classification of diseases > Cellular process > nt06541  Cytoskeleton in neurons

## Comment
  Keratoconus can also be found in sydromic conditions such as Down syndrome, mitral valve prolapse [DS:H00661], Marfan syndrome [DS:H00653], and Ehlers-Danlos syndrome [DS:H00802].

## Cross-references
  ICD-11: 9A78.50
  MeSH: D007640
  OMIM: 148300 617928

## References
  Edwards M et al. The genetics of keratoconus. Clin Experiment Ophthalmol 29:345-51 (2001) doi:10.1046/j.1442-9071.2001.d01-16.x
  Romero-Jimenez M et al. Keratoconus: a review. Cont Lens Anterior Eye 33:157-66; quiz 205 (2010) doi:10.1016/j.clae.2010.04.006
  Heon E et al. VSX1: a gene for posterior polymorphous dystrophy and keratoconus. Hum Mol Genet 11:1029-36 (2002) PMID:11978762 [VSX1]
  Hao XD et al. De novo mutations of TUBA3D are associated with keratoconus. Sci Rep 7:13570 (2017) PMID:29051577 [TUBA3D]
